PSD1 (SGD:S000005113)
GO-CAM causal activity model. Organism: Saccharomyces cerevisiae S288C.

Annotated activities:
- PSD1 acts in protein autoprocessing [PMID 25829489]
- PSD1 acts in phosphatidylcholine biosynthetic process [PMID 6427211]
- PSD1 acts in positive regulation of mitochondrial fusion [PMID 23045528]
- PSD1 acts in positive regulation of protein processing [PMID 23045528]
- PSD1 acts in mitochondrial electron transport, ubiquinol to cytochrome c [PMID 30926815]
- PSD1 has phosphatidylserine decarboxylase activity [PMID 8407984]
Other statements:
- PSD1 (located in mitochondrial inner membrane) [PMID 23124206]
- PSD1 (located in mitochondrion) [PMID 14576278]